grb14 (ZFIN:ZDB-GENE-120313-3)
GO-CAM causal activity model. Organism: Danio rerio.

Annotated activities:
- grb14 acts causally upstream of or within fin regeneration [mutant phenotype: PMID 28871129]